# SCO4836 regulon

Organism: Streptomyces avermitilis MA-4680
Source: RegPrecise 3
Regulator type: Transcription factor
Size: 3 genes in 3 operons
Method: comparative genomics reconstruction; positions are relative to the first gene's start codon

Regulated operons:
- PF00892. Site: GCATTGGTCCCC-(12)-GAAGTGGACCTT at -70 (score 8.3). Genes: PF00892 (SAV_7066): Permeases of the drug/metabolite transporter (DMT) superfamily.
- pcaC. Site: GAATTGACCCAT-(12)-GAAATGAACCAT at -64 (score 9). Genes: pcaC (SAV_6257): 4-carboxymuconolactone decarboxylase domain/alkylhydroperoxidase AhpD family core domain protein.
- pcaC2. Site: AAAGTGGCCCAA-(12)-TAAATGGACCAT at -70 (score 8.6). Genes: pcaC2 (SAV_3428): 4-carboxymuconolactone decarboxylase domain/alkylhydroperoxidase AhpD family core domain protein.

Biological process: Metabolite transport
Regulator family: GntR/MocR
Regulator locus tag: SAV_3427, SAV_6256, SAV_7065, SAV_4231
Regulog: SCO4836 - Streptomycetaceae
